PLCD4
Organism: Homo sapiens
Identifier: Q9BRC7
Protein name: 1-phosphatidylinositol 4,5-bisphosphate phosphodiesterase delta-4

Regulation collected from pathway and interaction resources:
1. Signalling regulators without a cited paper, each activates PLCD4: CDKL5, HIPK4, PNCK [Wang]
2. Binding partners, no direction known: IPO11 [HPRD, SPIKE; PMID 16189514]; TRIM39 [HPRD, SPIKE; PMID 16189514]

Intercellular roles and location: intracellular, receptor